EC 1.8.1.12: trypanothione-disulfide reductase (BRENDA) (part 1 of 8)
Synonyms: EC 1.6.4.8, N(1),N(8)-bis(glutathionyl)spermidine reductase, NADPH2:trypanothione oxidoreductase, TR, trypanothione disulfide reductase, trypanothione reductase, trypanothione-disulfide reductase, TryR
BRENDA pathways: glutathione metabolism
KEGG pathways: Glutathione metabolism

Cunningham, M.L.; Zvelebil, M.J.J.M.; Fairlamb, A.H. Mechanism of inhibition of trypanothione reductase and glutathione reductase by trivalent organic arsenicals (1994), Eur. J. Biochem., 221, 285-295.
Organisms: Crithidia fasciculata
Substrates and products: trypanothione disulfide + NADPH -> trypanothione + NADP+
Cofactors: FAD; NADPH
Activators (+): activity is dependent on a redox-active cysteine at the active centre
Inhibitors (-): arsenite (+ NADPH, slightly); cymelarsen (+ NADPH); Melarsen oxide (inhibition is increased in presence of NADPH, inhibition is abolished by melarsen-trypanothione disulfide adduct); melarsen-trypanothione disulfide adduct (no inhibition); melarsoprol (+ NADPH, slightly); NADPH (NADPH inhibits the enzyme at higher concentration and during longer incubation times, enzyme can be protected by NADP+); phenylarsenoxide (+ NADPH)
Ki: 0.016 mM for Melarsen oxide (with melarsen-trypanothione disulfide-adduct); 0.0172 mM for Melarsen oxide (with NADPH)
Specific activity: 247 µmol/min/mg (purified enzyme)
pH optimum: 7.8 (assay at)
Temperature optimum: 27 °C (assay at)
Stability: loss of 39% activity after incubation with NADPH at 25°C
Names used: TR

Krauth-Siegel, R.L.; Jockers-Scheruebl, M.C.; Becker, K.; Schirmer, R.H. NADPH-dependent disulphide reductases (1989), Biochem. Soc. Trans., 17, 315-317.
Organisms: Crithidia fasciculata, Trypanosoma congolense, Trypanosoma cruzi
Protein: insect-parasitic trypanosomatid [Crithidia fasciculata]
Reaction and mechanism: trypanothione + NADP+ = trypanothione disulfide + NADPH + H+ (mechanistic scheme for NAD(P)H:disulfide oxidoreductases) [Crithidia fasciculata, Trypanosoma cruzi, Trypanosoma congolense]
Substrates and products: trypanothione disulfide + NADPH <=> trypanothione + NADP+ [Crithidia fasciculata, Trypanosoma cruzi, Trypanosoma congolense]
Cofactors: FAD [Crithidia fasciculata, Trypanosoma cruzi, Trypanosoma congolense]; NADPH [Crithidia fasciculata, Trypanosoma cruzi, Trypanosoma congolense]
Activators (+): activity is dependent on a redox-active cysteine at the active centre [Crithidia fasciculata, Trypanosoma cruzi, Trypanosoma congolense]
Inhibitors (-): nifurtimox (weak inhibitor) [Trypanosoma cruzi]
Ki: 0.15 mM for nifurtimox [Trypanosoma cruzi]
Subunits: dimer [Crithidia fasciculata, Trypanosoma cruzi, Trypanosoma congolense]
Application: medicine (potential target for drug design against trypanosomiasis) [Crithidia fasciculata, Trypanosoma cruzi, Trypanosoma congolense]

Stoll, V.S.; Simpson, S.J.; Krauth-Siegel, R.L.; Walsh, C.T.; Pai, E.F. Glutathione reductase turned into trypanothione reductase: structural analysis of an engineered change in substrate specificity (1997), Biochemistry, 36, 6437-6447.
Organisms: Homo sapiens, Trypanosoma cruzi
Substrates and products: trypanothione disulfide + NADPH -> trypanothione + NADP+ [Trypanosoma cruzi]; trypanothione disulfide + NADPH -> trypanothione + NADP+ (recombinant glutathione-trypanothione reductase-like enzyme) [Homo sapiens]
Cofactors: FAD [Homo sapiens, Trypanosoma cruzi]; NADPH [Homo sapiens, Trypanosoma cruzi]
KM: 0.018 mM for trypanothione disulfide [Trypanosoma cruzi]; 0.5 mM for trypanothione disulfide (recombinant glutathione-trypanothione reductase-like enzyme) [Homo sapiens]
kcat: 20.8 s-1 for trypanothione disulfide (recombinant glutathione-trypanothione reductase-like enzyme) [Homo sapiens]
Variants: A34E/R37W (glutathione reductase mutant, activity switches to trypanothione reductase, termed GRTR, 700fold more activity with trypanothione disulfide than with glutathione) [Homo sapiens]
pH optimum: 6.5 (recombinant glutathione-trypanothione reductase-like enzyme) [Homo sapiens]; 7.25-7.75 [Trypanosoma cruzi]
Crystal structure: recombinant glutathione-trypanothione reductase-like enzyme, hanging-drop vapour diffusion method, 0.1 M potasssium phosphate, pH 8.0 [Homo sapiens]; substrate-binding and structure analysis [Homo sapiens]
Cloning: mutant enzyme glutathione reductase-trypanothine reductase, expression in Escherichia coli [Homo sapiens]; overexpression in Escherichia coli [Trypanosoma cruzi]
Purification: recombinant mutant from Escherichia coli [Homo sapiens]
Names used: TR [Homo sapiens, Trypanosoma cruzi]

Montrichard, F.; Le Guen, F.; Laval-Martin, D.L.; Davioud-Charvet, E. Evidence for the co-existence of glutathione reductase and trypanothione reductase in the non-trypanosomatid Euglenozoa: Euglena gracilis Z (1999), FEBS Lett., 442, 29-33.
Organisms: Euglena gracilis, Euglena gracilis Z
Protein: Z [Euglena gracilis, Euglena gracilis Z]
Substrates and products: glutathionylspermidine disulfide + NADPH -> 2-glutathionylspermidine + NADP+ [Euglena gracilis, Euglena gracilis Z]; trypanothione disulfide + NADPH -> trypanothione + NADP+ [Euglena gracilis, Euglena gracilis Z]
Cofactors: FAD [Euglena gracilis]; NADH (not) [Euglena gracilis]; NADPH (strictly dependent on) [Euglena gracilis]
KM: 0.031 mM for trypanothione disulfide [Euglena gracilis]; 0.091 mM for glutathionylspermidine disulfide [Euglena gracilis]
kcat: 242 s-1 for glutathionylspermidine disulfide [Euglena gracilis]; 283 s-1 for trypanothione disulfide [Euglena gracilis]
Specific activity: 0.067 µmol/min/mg (crude extract) [Euglena gracilis]; 272 µmol/min/mg (purified enzyme) [Euglena gracilis]
Subunits: x * 54000, SDS-PAGE [Euglena gracilis]
Molecular weight: 54000 Da (x * 54000, SDS-PAGE) [Euglena gracilis]
Names used: TR [Euglena gracilis]

Gallwitz, H.; Bonse, S.; Martinez-Cruz, A.; Schlichting, I.; Schumacher, K.; Krauth-Siegel, R.L. Ajoene is an inhibitor and subversive substrate of human glutathione reductase and Trypanosoma cruzi trypanothione reductase: crystallographic, kinetic, and spectroscopic studies (1999), J. Med. Chem., 42, 364-372.
Organisms: Trypanosoma cruzi
Reaction and mechanism: trypanothione + NADP+ = trypanothione disulfide + NADPH + H+ (mechanistic reaction scheme, structure-function relation)
Substrates and products: (E,Z)-ajoene + NADPH + H+ <=> ?; ajoene + NADPH -> ? (i.e. (E,Z)-4,5,9-trithiadodeca-1,6,11-triene-9-oxide, substrate and inhibitor); trypanothione disulfide + NADPH -> trypanothione + NADP+
Cofactors: FAD; NADPH
Activators (+): activity is dependent on a redox-active cysteine at the active centre
Inhibitors (-): ajoene (i.e. (E,Z)-4,5,9-trithiadodeca-1,6,11-triene-9-oxide, natural compound from garlic, Allium sativum, covalent inhibition, but also substrate; time- and temperature-dependent inhibition)
KM: 2 mM for (E,Z)-ajoene (above, with NADPH)
kcat: 0.67 s-1 for (E,Z)-ajoene
Names used: TR

Taylor, M.C.; Chapman, C.J.; Kelly, J.M.; Fairlamb, A.H.; Miles, M.A. Cloning by expression of a cDNA corresponding to Leishmania donovani trypanothione reductase (1989), Biochem. Soc. Trans., 17, 579-580.
Organisms: Crithidia fasciculata, Leishmania aethiopica, Leishmania donovani, Trypanosoma brucei, Trypanosoma congolense, Trypanosoma cruzi
Protein: insect-parasitic trypanosomatid [Crithidia fasciculata]
Substrates and products: trypanothione disulfide + NADPH <=> trypanothione + NADP+ [Trypanosoma brucei, Crithidia fasciculata, Leishmania donovani, Trypanosoma cruzi, Trypanosoma congolense, Leishmania aethiopica]
Cofactors: FAD [Trypanosoma brucei, Crithidia fasciculata, Leishmania donovani, Trypanosoma cruzi, Trypanosoma congolense, Leishmania aethiopica]; NADP+ [Trypanosoma brucei, Crithidia fasciculata, Leishmania donovani, Trypanosoma cruzi, Trypanosoma congolense, Leishmania aethiopica]; NADPH [Trypanosoma brucei, Crithidia fasciculata, Leishmania donovani, Trypanosoma cruzi, Trypanosoma congolense, Leishmania aethiopica]
Activators (+): activity is dependent on a redox-active cysteine at the active centre [Trypanosoma brucei, Crithidia fasciculata, Leishmania donovani, Trypanosoma cruzi, Trypanosoma congolense, Leishmania aethiopica]
Subunits: x * 50000-55000, SDS-PAGE, immunostaining [Trypanosoma brucei, Crithidia fasciculata, Leishmania donovani, Trypanosoma cruzi, Leishmania aethiopica]
Cloning: single copy gene [Leishmania donovani]

Sullivan, F.X.; Shames, S.L.; Walsh, C.T. Expression of Trypanosoma congolense trypanothione reductase in Escherichia coli: overproduction, purification, and characterization (1989), Biochemistry, 28, 4986-4992.
Organisms: Crithidia fasciculata, Trypanosoma congolense, Trypanosoma cruzi
Protein: insect-parasitic trypanosomatid [Crithidia fasciculata]
Substrates and products: deazatrypanothione + NADPH -> ? (substrate analogue) [Trypanosoma congolense]; deazatrypanothione disulfide + NADPH + H+ -> ? [Trypanosoma congolense]; deazatrypanothione disulfide + NADPH + H+ <=> ? [Trypanosoma congolense]; trypanothione disulfide + NADPH <=> trypanothione + NADP+ [Crithidia fasciculata, Trypanosoma cruzi, Trypanosoma congolense]
Cofactors: FAD [Crithidia fasciculata, Trypanosoma cruzi, Trypanosoma congolense]; NADH [Trypanosoma cruzi]; NADH (7% activity of that with NADPH) [Trypanosoma congolense]; NADP+ [Crithidia fasciculata, Trypanosoma cruzi, Trypanosoma congolense]; NADPH [Crithidia fasciculata]; NADPH (enzyme also utilizes NADH, but less efficiently) [Trypanosoma cruzi, Trypanosoma congolense]
Activators (+): activity is dependent on a redox-active cysteine at the active centre [Crithidia fasciculata, Trypanosoma cruzi, Trypanosoma congolense]
KM: 0.005-0.007 mM for NADPH [Crithidia fasciculata, Trypanosoma cruzi, Trypanosoma congolense]; 0.031 mM for trypanothione disulfide [Trypanosoma congolense]; 0.045 mM for trypanothione disulfide [Trypanosoma cruzi]; 0.051 mM for trypanothione disulfide [Crithidia fasciculata]; 0.096 mM for NADH [Trypanosoma congolense]; 0.12 mM for deazatrypanothione disulfide [Trypanosoma congolense]
kcat: 83.3 s-1 for deazatrypanothione disulfide [Trypanosoma congolense]; 160 s-1 for trypanothione disulfide [Trypanosoma congolense]
Specific activity: 28.9 µmol/min/mg (purified enzyme) [Trypanosoma congolense]
Subunits: dimer (2 * 50000, SDS-PAGE) [Trypanosoma cruzi]; dimer (2 * 54000, SDS-PAGE) [Crithidia fasciculata, Trypanosoma congolense]
Molecular weight: 50000 Da (2 * 50000, SDS-PAGE) [Trypanosoma cruzi]; 54000 Da (2 * 54000, SDS-PAGE) [Crithidia fasciculata, Trypanosoma congolense]; 110000 Da [Crithidia fasciculata]; 110000 Da (recombinant enzyme, gel filtration) [Trypanosoma congolense]
Cloning: expression in Escherichia coli, sequence analysis [Trypanosoma congolense]
Purification: recombinant from Escherichia coli [Trypanosoma congolense]
Application: medicine [Crithidia fasciculata]; medicine (good target for structure/function studies and trypanicidal inhibitor design) [Trypanosoma cruzi, Trypanosoma congolense]

Fairlamb, A.H.; Henderson, G.B.; Cerami, A. Trypanothione is the primary target for arsenical drugs against African trypanosomes (1989), Proc. Natl. Acad. Sci. USA, 86, 2607-2611.
Organisms: Crithidia fasciculata, Trypanosoma brucei
Protein: insect-parasitic trypanosomatid [Crithidia fasciculata]
Natural substrates and products: trypanothione disulfide + NADPH -> trypanothione + NADP+ [Trypanosoma brucei, Crithidia fasciculata]
Substrates and products: trypanothione disulfide + NADPH <=> trypanothione + NADP+ (trypanothione is the oxidized form of N1,N8-bis-(glutathionyl)spermidine, the latter form a stable adduct with melarsen oxide) [Trypanosoma brucei, Crithidia fasciculata]
Cofactors: FAD [Trypanosoma brucei, Crithidia fasciculata]; NADPH [Trypanosoma brucei, Crithidia fasciculata]
Activators (+): activity is dependent on a redox-active cysteine at the active centre [Trypanosoma brucei, Crithidia fasciculata]
Inhibitors (-): melarsen-trypanothione disulfide adduct (i.e. adduct of p-(4,6-diamino-S-triazinyl-2-yl)aminophenyl arsenoxide with N1,N8-bis-(glutathionyl)spermidine) [Crithidia fasciculata, Trypanosoma brucei]; melarsen-trypanothione disulfide-adduct [Crithidia fasciculata, Trypanosoma brucei]
Ki: 0.009 mM for melarsen-trypanothione disulfide-adduct [Trypanosoma brucei]; 0.036 mM for melarsen-trypanothione disulfide-adduct [Crithidia fasciculata]
KM: 0.053 mM for trypanothione disulfide [Crithidia fasciculata]; 0.058 mM for trypanothione disulfide [Trypanosoma brucei]
Application: medicine [Crithidia fasciculata]; medicine (enzyme substrate trypanothione disulfide is the primary target for arsenical drugs against african trypanosomes) [Trypanosoma brucei]

Jockers-Scheruebl, M.C.; Schirmer, R.H.; Krauth-Siegel, R.L. Trypanothione reductase from Trypanosoma cruzi. Catalytic properties of the enzyme and inhibition studies with trypanocidal compounds (1989), Eur. J. Biochem., 180, 267-272.
Organisms: Trypanosoma cruzi
Substrates and products: glutathionylspermidine disulfide + NADPH <=> 2-glutathionylspermidine + NADP+; trypanothione disulfide + NADPH <=> trypanothione + NADP+
Cofactors: FAD; NADPH
Activators (+): activity is dependent on a redox-active cysteine at the active centre
Inhibitors (-): 1,3-Bis(2-chloroethyl)-1-nitrosourea; 2,3-Bis(3-(2-amidinohydrazono)-butyl)-1,4-naphthoquinone dihydrochloride; 2-(5-nitro-2-furanylmethylidene)-N,N'-(1,4-piperazinediylbis(1,3-propanediyl))bishydrazinecarboximidamide tetrahydrobromide; increasing ionic strength leads to inhibition, e.g. with NaCl, KCl, (NH4)SO4, HEPES; nifurtimox
Ki: 0.04 mM for nifurtimox
KM: 0.005-0.007 mM for NADPH; 0.018-0.14 mM for trypanothione disulfide (dependent on buffer system); 0.022-0.275 mM for glutathionylspermidine disulfide (dependent on buffer system)
pH optimum: 7.5 (glutathionylspermidine disulfide + NADPH, additional 2 minor optima at pH 7.0 and pH 8.0)
pH range: 6.5-9

Henderson, G.B.; Ulrich, P.; Fairlamb, A.H.; Rosenberg, I.; Pereira, M.; Sela, M.; Cerami, A. Subversive substrates for the enzyme trypanothione disulfide reductase: alternative approach to chemotherapy of Chagas disease (1988), Proc. Natl. Acad. Sci. USA, 85, 5374-5378.
Organisms: Crithidia fasciculata, Trypanosoma cruzi
Protein: insect-parasitic trypanosomatid [Crithidia fasciculata]
Natural substrates and products: trypanothione disulfide + NADPH -> trypanothione + NADP+ [Crithidia fasciculata, Trypanosoma cruzi]
Substrates and products: naphthoquinones and nitrofuran derivatives are reduced, inhibition of the enzyme [Crithidia fasciculata, Trypanosoma cruzi]; trypanothione disulfide + NADPH <=> trypanothione + NADP+ [Crithidia fasciculata, Trypanosoma cruzi]
Cofactors: FAD [Crithidia fasciculata, Trypanosoma cruzi]; NADPH [Crithidia fasciculata, Trypanosoma cruzi]
Activators (+): activity is dependent on a redox-active cysteine at the active centre [Crithidia fasciculata, Trypanosoma cruzi]
Inhibitors (-): nifurtimox [Trypanosoma cruzi]
pH optimum: 7.8 (assay at) [Crithidia fasciculata, Trypanosoma cruzi]
Temperature optimum: 27 °C (assay at) [Crithidia fasciculata, Trypanosoma cruzi]
Application: medicine (inhibition of the enzyme by naphthoquinone and nitrofuran derivatives abolish the cell penetration by the parasite trypomasstigotes, alternate approach to chemotherapy of trypanosomiasis and leishmaniasis, Chagas' disease) [Crithidia fasciculata, Trypanosoma cruzi]

Shames, S.L.; Kimmel, B.E.; Peoples, O.P.; Agabian, N.; Walsh, C.T. Trypanothione reductase of Trypanosoma congolense: gene isolation, primary sequence determination, and comparison to glutathione reductase (1988), Biochemistry, 27, 5014-5019.
Organisms: Trypanosoma congolense
Substrates and products: trypanothione disulfide + NADPH <=> trypanothione + NADP+
Cofactors: FAD; NADPH
Activators (+): activity is dependent on a redox-active cysteine at the active centre
Subunits: dimer (2 * 53443, DNA sequence)
Molecular weight: 53443 Da (2 * 53443, DNA sequence)
Cloning: DNA sequence analysis

Henderson, G.B.; Fairlamb, A.H.; Ulrich, P.; Cerami, A. Substrate specificity of the flavoprotein trypanothione disulfide reductase from Crithidia fasciculata (1987), Biochemistry, 26, 3023-3027.
Organisms: Crithidia fasciculata
Protein: insect-parasitic trypanosomatid
Substrates and products: glutathionylspermidine disulfide + NADPH <=> 2-glutathionylspermidine + NADP+; reduces several trypanothione derivatives, e.g. N1-monoglutathionylspermidine, mixed disulfide of N1-monoglutathionylspermidine and glutathione; trypanothione disulfide + NADPH <=> trypanothione + NADP+
Cofactors: FAD; NADPH
Activators (+): activity is dependent on a redox-active cysteine at the active centre
KM: Km of several trypanothione disulfide derivatives, e.g. N1-monoglutathionylspermidine, mixed disulfide of N1-monoglutathionylspermidine and glutathione; 0.022-0.275 mM for glutathionylspermidine disulfide; 0.051 mM for trypanothione disulfide
pH optimum: 7.8
Temperature optimum: 27 °C (assay at)

Krauth-Siegel, R.L.; Enders, B.; Henderson, G.B.; Fairlamb, A.H.; Schirmer, R.H. Trypanothione reductase from Trypanosoma cruzi. Purification and characterization of the crystalline enzyme (1987), Eur. J. Biochem., 164, 123-128.
Organisms: Trypanosoma cruzi
Substrates and products: glutathionylspermidine disulfide + NADPH <=> 2-glutathionylspermidine + NADP+; trypanothione disulfide + NADPH <=> trypanothione + NADP+
Cofactors: FAD; NADH (low activity with NADH); NADPH (enzyme also utilizes NADH, but less efficiently)
Activators (+): activity is dependent on a redox-active cysteine at the active centre
Inhibitors (-): iodoacetamide (inhibition only of the enzyme with reduced cysteine residues in the catalytic center by alkylation)
KM: Km dependent on assay conditions; 0.005-0.007 mM for NADPH; 0.022-0.275 mM for glutathionylspermidine disulfide; 0.045 mM for trypanothione disulfide; 0.275 mM for glutathionylspermidine disulfide
kcat: 237 s-1 for trypanothione disulfide (dependent on assay conditions)
Specific activity: 284 µmol/min/mg (purified enzyme)
Subunits: dimer (2 * 50000, SDS-PAGE)
Molecular weight: 50000 Da (2 * 50000, SDS-PAGE); 100000 Da (gel filtration)
Crystal structure: hanging drop method in presence of 2 M (NH4)2SO4 at 4°C

Shames, S.L.; Fairlamb, A.H.; Cerami, A.; Walsh, C.T. Purification and characterization of trypanothione reductase from Crithidia fasciculata, a newly discovered member of the family of disulfide-containing flavoprotein reductases (1986), Biochemistry, 25, 3519-3526.
Organisms: Crithidia fasciculata
Protein: insect-parasitic trypanosomatid
Natural substrates and products: trypanothione disulfide + NADPH -> trypanothione + NADP+
Substrates and products: trypanothione disulfide + NADPH <=> trypanothione + NADP+ (highly specific for)
Cofactors: FAD; NADPH
Activators (+): activity is dependent on a redox-active cysteine at the active centre
Inhibitors (-): iodoacetamide (inhibition only of the enzyme with reduced cysteine residues in the catalytic center by alkylation)
KM: 0.005-0.007 mM for NADPH; 0.053 mM for trypanothione disulfide
kcat: 517 s-1 for trypanothione disulfide
Specific activity: 284 µmol/min/mg (purified enzyme)
Subunits: dimer (1 * 53800, SDS-PAGE)
Molecular weight: 53800 Da (1 * 53800, SDS-PAGE); 110000 Da (enzyme cross-linked with dimethyl suberimidate, SDS-PAGE)
pH optimum: 7.5-8 (trypanothione disulfide + NADPH)

Garrard, E.A.; Borman, E.C.; Cook, B.N.; Pike, E.J.; Alberg, D.G. Inhibition of trypanothione reductase by substrate analogues (2000), Org. Lett., 2, 3639-3642.
Organisms: Trypanosoma cruzi
Substrates and products: trypanothione disulfide + NADPH <=> trypanothione + NADP+
Cofactors: FAD; NADPH
Activators (+): activity is dependent on a redox-active cysteine at the active centre
Inhibitors (-): (6-benzyloxycarbonylamino-6-[[[methyl-(2-propylamino-ethyl)-carbamoyl]-methyl]-carbamoyl]-1-[[(3-propylamino-propylcarbamoyl)-methyl]-carbamoyl]-hex-3-enyl)-carbamic acid benzyl ester; (6-benzyloxycarbonylamino-6-[[[methyl-(2-propylamino-ethyl)-carbamoyl]-methyl]-carbamoyl]-1-[[(3-propylamino-propylcarbamoyl)-methyl]-carbamoyl]-hexyl)-carbamic acid benzyl ester; antiparasitic drugs designed using three-dimensional structure; [6-benzyloxycarbonylamino-1,6-bis-(dimethylcarbamoylmethyl-carbamoyl)-hex-3-enyl]-carbamic acid benzyl ester; [6-benzyloxycarbonylamino-1,6-bis-(dimethylcarbamoylmethyl-carbamoyl)-hexyl]-carbamic acid benzyl ester
Ki: 0.03 mM for (6-benzyloxycarbonylamino-6-[[[methyl-(2-propylamino-ethyl)-carbamoyl]-methyl]-carbamoyl]-1-[[(3-propylamino-propylcarbamoyl)-methyl]-carbamoyl]-hex-3-enyl)-carbamic acid benzyl ester; 0.048 mM for (6-benzyloxycarbonylamino-6-[[[methyl-(2-propylamino-ethyl)-carbamoyl]-methyl]-carbamoyl]-1-[[(3-propylamino-propylcarbamoyl)-methyl]-carbamoyl]-hexyl)-carbamic acid benzyl ester; 0.074 mM for [6-benzyloxycarbonylamino-1,6-bis-(dimethylcarbamoylmethyl-carbamoyl)-hex-3-enyl]-carbamic acid benzyl ester; 0.091 mM for [6-benzyloxycarbonylamino-1,6-bis-(dimethylcarbamoylmethyl-carbamoyl)-hexyl]-carbamic acid benzyl ester

Blumenstiel, K.; Schoneck, R.; Yardley, V.; Croft, S.L.; Krauth-Siegel, R.L. Nitrofuran drugs as common subversive substrates of Trypanosoma cruzi lipoamide dehydrogenase and trypanothione reductase (1999), Biochem. Pharmacol., 58, 1791-1799.
Organisms: Trypanosoma congolense, Trypanosoma cruzi
Natural substrates and products: trypanothione disulfide + NADPH -> trypanothione + NADP+ [Trypanosoma cruzi, Trypanosoma congolense]
Substrates and products: chinifur increases the oxidation of the enzyme 40fold [Trypanosoma cruzi]; reduces inhibitory nitrofurans, e.g. chinifur, nifuroxamide, nifuroxime and nifurprazine, and naphthoqinone derivatives [Trypanosoma cruzi]; trypanothione disulfide + NADPH <=> trypanothione + NADP+ [Trypanosoma cruzi, Trypanosoma congolense]
Cofactors: FAD [Trypanosoma cruzi, Trypanosoma congolense]; NADPH [Trypanosoma cruzi, Trypanosoma congolense]
Activators (+): activity is dependent on a redox-active cysteine at the active centre [Trypanosoma cruzi, Trypanosoma congolense]
Inhibitors (-): chinifur [Trypanosoma congolense]; chinifur (increases oxidation of the enzyme) [Trypanosoma cruzi]; menadione [Trypanosoma cruzi]; nifuraxide (increases oxidation of the enzyme) [Trypanosoma cruzi]; nifuroxime (increases oxidation of the enzyme) [Trypanosoma cruzi]; nifurprazine (increases oxidation of the enzyme) [Trypanosoma cruzi]; nifurtimox [Trypanosoma cruzi]; Plumbagin [Trypanosoma cruzi]
Ki: 0.0045 mM for chinifur [Trypanosoma congolense]
KM: 0.018 mM for trypanothione disulfide [Trypanosoma cruzi]
Temperature optimum: 25 °C (assay at) [Trypanosoma cruzi]
Application: medicine [Trypanosoma congolense]; medicine (nitrofuran derivatives show antiparasitic effect on the trypanocidal drug design target trypanothione reductase) [Trypanosoma cruzi]
Names used: TR [Trypanosoma cruzi, Trypanosoma congolense]

Zheng, R.; Cenas, N.; Blanchard, J.S. Catalytic and potentiometric characterization of E201D and E201Q mutants of Trypanosoma congolense trypanothione reductase (1995), Biochemistry, 34, 12697-12703.
Organisms: Trypanosoma congolense
Reaction and mechanism: trypanothione + NADP+ = trypanothione disulfide + NADPH + H+ (hydride ion transfer reaction of the pro-S-hydrogen of NADPH to N5 of FAD, redox potentials)
Natural substrates and products: trypanothione disulfide + NADPH -> trypanothione + NADP+ (physiological function is to protect the organism from oxidative stress and to assist in maintaining low intracellular levels of hydrogen peroxide)
Substrates and products: 1,4-benzoquinone + NADPH + H+ -> ?; 9,10-phenanthrenequinone + NADPH + H+ -> ?; trypanothione disulfide + beta-thio-NADPH -> trypanothione + beta-thio-NADP+ (wild-type and mutant enzymes); trypanothione disulfide + NADPH => trypanothione + NADP+; trypanothione disulfide + reduced 3-acetylpyridine adenine dinucleotide -> trypanothione + oxidized 3-acetylpyridine adenine dinucleotide (wild-type and mutant enzymes)
Cofactors: 3-acetylpyridine adenine dinucleotide; beta-thio-NADPH; FAD; NADPH
Activators (+): activity is dependent on a redox-active cysteine at the active centre
Inhibitors (-): 3-acetylpyridine adenine nucleotide; NADP+; oxidized 3-acetylpyridine adenine nucleotide (wild-type and mutant E201D and E201Q); thio-NADP+ (wild-type and mutant E201D and E201Q)
Ki: 0.0017 mM for 3-acetylpyridine adenine nucleotide (mutant E201Q); 0.0033 mM for 3-acetylpyridine adenine nucleotide (mutant E201D); 0.0054 mM for thio-NADP+ (mutant E201D, slopes); 0.0084 mM for 3-acetylpyridine adenine nucleotide; 0.011 mM for NADP+ (wild-type and mutant E201D); 0.011 mM for thio-NADP+ (mutant E201Q); 0.014 mM for NADP+ (mutant E201Q); 0.051 mM for thio-NADP+ (mutant E201D, intercepts)
KM: 0.0012 mM for NADPH; 0.0015-0.002 mM for NADPH (mutant E201D and E201Q); 0.0023-0.0066 mM for beta-thio-NADPH (mutant E201D and E201Q); 0.003 mM for 3-acetylpyridine adenine dinucleotide (mutant E201D and E201Q); 0.0039 mM for 3-acetylpyridine adenine dinucleotide; 0.0113 mM for beta-thio-NADPH
kcat: 2.9 s-1 for 9,10-phenanthrenequinone; 4.8 s-1 for 1,4-benzoquinone; 5.1 s-1 for trypanothione disulfide (mutant E201Q); 5.3 s-1 for trypanothione disulfide (mutant E201D); 9.4 s-1 for 9,10-phenanthrenequinone (mutant E201Q); 13.6 s-1 for 1,4-benzoquinone (mutant E201D); 24.5 s-1 for 1,4-benzoquinone (mutant E201Q); 29 s-1 for 9,10-phenanthrenequinone (mutant E201D); 122 s-1 for trypanothione disulfide
Variants: E201D (by site-directed mutagenesis, 5% reductive activity and 50fold increased oxidative activity both compared to wild-type, enhanced quinone reductase activity); E201Q (by site-directed mutagenesis, 5% reductive activity and 50fold increased oxidative activity both compared to wild-type, enhanced quinone reductase activity)
Cloning: expression of wild-type and mutant enzymes in Escherichia coli
Purification: wild-type and mutants recombinant from Escherichia coli
Names used: TR

Bond, C.S.; Zhang, Y.; Berriman, M.; Cunningham, M.L.; Fairlamb, A.H.; Hunter, W.N. Crystal structure of Trypanosoma cruzi trypanothione reductase in complex with trypanothione, and the structure-based discovery of new natural product inhibitors (1999), Structure, 7, 81-89.
Organisms: Trypanosoma cruzi
Reaction and mechanism: trypanothione + NADP+ = trypanothione disulfide + NADPH + H+ (substrate binding mechanism, complex structure analysis, protease-like catalytic triade and electronic induced fit)
Substrates and products: trypanothione disulfide + NADPH -> trypanothione + NADP+
Cofactors: FAD; NADPH
Activators (+): activity is dependent on a redox-active cysteine at the active centre
Inhibitors (-): lunarine (specific)
Ki: 0.144 mM for lunarine
Crystal structure: substrate binding and crystal structure in complex with trypanothione disulfide, molecular modeling with potential inhibitors
Application: medicine (good target for structure/function studies and trypanicidal inhibitor design)
Names used: TR

Davioud-Charvet, E.; Becker, K.; Landry, V.; Gromer, S.; Loge, C.; Sergheraert, C. Synthesis of 5,5'-dithiobis(2-nitrobenzamides) as alternative substrates for trypanothione reductase and thioredoxin reductase: a microtiter colorimetric assay for inhibitor screening (1999), Anal. Biochem., 268, 1-8.
Organisms: Trypanosoma cruzi
Substrates and products: 5,5'-dithiobis(N-[3-(4-methylpiperazin-1-yl)propyl]-2-nitrobenzamide) + NADPH + H+ <=> ?; 5,5'-dithiobis(N-[3-(dimethylamino)propyl]-2-nitrobenzamide) + NADPH + H+ -> ?; 5,5'-dithiobis(N-[3-(dimethylamino)propyl]-2-nitrobenzamide) + NADPH + H+ <=> ?; reduces 5,5'-dithiobis(2-nitrobenzamides); trypanothione disulfide + NADPH -> trypanothione + NADP+
Cofactors: FAD; NADPH
Activators (+): activity is dependent on a redox-active cysteine at the active centre
Inhibitors (-): 5,5'-dithiobis(N-[3-(4-methylpiperazin-1-yl)propyl]-2-nitrobenzamide) (recombinant enzyme); clomipramine (recombinant enzyme)
Ki: 0.0086 mM for clomipramine (recombinant enzyme, with 5,5'-dithiobis(N-[3-(dimethylamino)propyl]-2-nitrobenzamide))
KM: 0.035 mM for 5,5'-dithiobis(N-[3-(dimethylamino)propyl]-2-nitrobenzamide) (recombinant enzyme); 0.045 mM for trypanothione disulfide (recombinant enzyme); 0.3 mM for 5,5'-dithiobis(N-[3-(4-methylpiperazin-1-yl)propyl]-2-nitrobenzamide) (recombinant enzyme)
kcat: 125 s-1 for 5,5'-dithiobis(N-[3-(4-methylpiperazin-1-yl)propyl]-2-nitrobenzamide) (recombinant enzyme); 125 s-1 for 5,5'-dithiobis(N-[3-(dimethylamino)propyl]-2-nitrobenzamide) (recombinant enzyme); 240 s-1 for trypanothione disulfide (recombinant enzyme)
Specific activity: 137 µmol/min/mg (recombinant purified enzyme)
pH optimum: 7.25 (assay at)
Temperature optimum: 25 °C (assay at)
Cloning: overexpression in Escherichia coli
Application: medicine (potential target for drug design against trypanosomiasis)
Names used: TR

Kelly, J.M.; Taylor, M.C.; Smith, K.; Hunter, K.J.; Fairlamb, A.H. Phenotype of recombinant Leishmania donovani and Trypanosoma cruzi which over-express trypanothione reductase. Sensitivity towards agents that are thought to induce oxidative stress (1993), Eur. J. Biochem., 218, 29-37.
Organisms: Leishmania donovani, Trypanosoma cruzi
Natural substrates and products: trypanothione disulfide + NADPH -> trypanothione + NADP+ [Trypanosoma cruzi]; trypanothione disulfide + NADPH -> trypanothione + NADP+ (scheme for trypanothione-dependent H2O2 metabolism) [Leishmania donovani]; trypanothione disulfide + NADPH -> trypanothione + NADP+ (metabolizes H2O2, recombinant and wild-type cells) [Leishmania donovani]
Substrates and products: trypanothione disulfide + NADPH -> trypanothione + NADP+ [Leishmania donovani]
Cofactors: FAD [Leishmania donovani, Trypanosoma cruzi]; NADPH [Leishmania donovani, Trypanosoma cruzi]
Activators (+): activity is dependent on a redox-active cysteine at the active centre [Leishmania donovani, Trypanosoma cruzi]
Inhibitors (-): Gentian violet (wild-type and recombinant enzyme overexpressing cells) [Leishmania donovani]; H2O2 (wild-type and recombinant enzyme overexpressing cells) [Leishmania donovani]; nifurtimox (wild-type and recombinant enzyme overexpressing cells) [Leishmania donovani]; nifurtimox [Trypanosoma cruzi]; nitrofurazone (wild-type and recombinant enzyme overexpressing cells) [Leishmania donovani]
Specific activity: 0.06 µmol/min/mg [Leishmania donovani]; 0.22 µmol/min/mg [Trypanosoma cruzi]; 0.55 µmol/min/mg (crude extract cells overexpressing the recombinant enzyme) [Leishmania donovani]; 2.15 µmol/min/mg (recombinant overexpressed in Trypanosoma cruzi cells) [Leishmania donovani]
Cloning: cloned into expression vector and overexpressed in Leishmania donovani and in Trypanosoma cruzi [Leishmania donovani]
Purification: recombinant overexpression from plasmid in Leishmania donovani and in Trypanosoma cruzi [Leishmania donovani]
Names used: TR [Leishmania donovani, Trypanosoma cruzi]

Ponasik, J.A.; Strickland, C.; Faerman, C.; Savvides, S.; Karplus, P.A.; Ganem, B. Kukoamine A and other hydrophobic acylpolyamines: potent and selective inhibitors of Crithidia fasciculata trypanothione reductase (1995), Biochem. J., 311, 371-375.
Organisms: Crithidia fasciculata
Natural substrates and products: trypanothione disulfide + NADPH -> trypanothione + NADP+ (protection against oxidative stress)
Substrates and products: trypanothione disulfide + NADPH -> trypanothione + NADP+
Cofactors: FAD; NADPH
Activators (+): activity is dependent on a redox-active cysteine at the active centre
Inhibitors (-): acylspermines and acylspermidines; kukoamine A (mixed inhibitor); N1N8-bis(dihydrocaffeoyl)spermidine
Ki: 0.0018 mM for kukoamine A; 0.0075 mM for N1N8-bis(dihydrocaffeoyl)spermidine; 0.011-0.607 mM for acylspermines and acylspermidines
Application: medicine (potential target for drug design against trypanosomiasis)
Names used: TR